Automatic matches of the figure's words to Homo sapiens gene names (unchecked): IL6, IL3, IL5, IL2, IL4, IL7

Caption: Crosstalk between interleukin signalling pathways. Protein interaction sub-network containing the proteins annotated for 7 different Interleukin (IL)-related pathways from the BioCarta database (each colour represent a pathway, proteins annotated for multiple pathways display more than one colour). Proteins added by our method are highlighted by surrounding circles and coloured according to the pathway(s) they were added to (they appear mostly within peripheral clusters or as links between process members). They were not annotated for any of the IL-related pathways before applying the extension procedure, and the original pathway members did not become members in further IL-related pathways. Therefore, to simplify interpretation and provide a compact data representation, the node colours are only used to visualise the pathway memberships after the application of the extension procedure.
Paper: Extending pathways and processes using molecular interaction networks to analyse cancer genome data. Enrico Glaab, et al. BMC Bioinformatics. 2010;11:597-597. PMC3017081, Figure 3
Pathway figure: Crosstalk between interleukin signalling pathways
